Regulon: CtsR regulon
Organism: Lactococcus lactis subsp. lactis Il1403
Source: RegPrecise 3
Regulator type: Transcription factor
Regulation mode: repressor
Size: 8 genes in 5 operons
Method: comparative genomics reconstruction; positions are relative to the first gene's start codon
Biological process: Heat shock response
Effector: Heat shock
Regulator family: CtsR
Regulator locus tag: L0223
Regulog: CtsR - Streptococcaceae

Regulated operons:
- yffA-clpE. Site: ATGGTCAAATATGGTCAAACTTTT at -117 (score -0.9). Genes: yffA (L150017): Hypothetical protein; clpE (L0221): ATP-dependent Clp protease, ATP-binding subunit ClpE.
- groS-groL. Site: TTTCTCTTGACTAAATCTGACCAT at -96 (score 5.9). Genes: groS (L198515): Heat shock protein 60 family co-chaperone GroES; groL (L198893): Heat shock protein 60 family chaperone GroEL.
- ctsR-clpC. Site: ATAGTCAGTAATAGTCAAAGATTA at -56 (score 0.4). Genes: ctsR (L0223): Stress and heat shock response transcriptional regulator CtsR, CtsR family; clpC (L0222): ATP-dependent Clp protease ATP-binding subunit ClpC.
- clpB. Site: AAAAGTTTGACCATTACTGACCAA at -98 (score 6.5). Genes: clpB (L166407): ATP-binding subunit of Clp protease and DnaK/DnaJ chaperones.
- clpP. Site: TATTCTTTGACCTTTTTTGACCAA at -110 (score 6.8). Genes: clpP (L72391): ATP-dependent Clp protease proteolytic subunit (EC 3.4.21.92).
